Organism: not recorded
EC: 2.4.1.285

Reactions catalysed
Ribostamycin + Uridine diphosphate-N-acetylglucosamine <=> Uridine 5'-diphosphate +  2'''-N-Acetyl-6'''-deamino-6'''-hydroxyneomycin C

Enzyme or complex: UDP-GlcNAc:ribostamycin N-acetylglucosaminyltransferase (neoK, UniProt A0A1D8G9U5)